Ortholog: MFS transporter, POT/PTR family, nitrate/chloride/glucosinolate transporter
KEGG ortholog K26552
Symbol: NPF2, GTR, NRT1

## Functional classification
KEGG Orthology (KO) > Brite Hierarchies > Protein families: signaling and cellular processes > Transporters
Transporters > Major facilitator superfamily (MFS) > Nitrate/nitrite transporters > Proton-dependent oligopeptide transporter (POT/PTR) family

## Genes in model organisms
Arabidopsis thaliana (thale cress): NRT1.9, NRT1.6, AT1G69860, NRT1.7, NAXT1, AT3G45660, AT3G45680, AT3G45690, AT3G45700, AT3G45710, AT3G45720, GTR1, AT5G28470, GTR2
Oryza sativa japonica (Japanese rice): 107276168, 107277144, 4324322, 4352906, 9268870, 9269916

## Cross-references
GO: 0015112 0015108 0090448
TC: 2.A.17.3.5 2.A.17.3.14 2.A.17.3.15 2.A.17.3.17 2.A.17.3.20

## References
Segonzac C et al. Nitrate efflux at the root plasma membrane: identification of an Arabidopsis excretion transporter. Plant Cell 19:3760-77 (2007) doi:10.1105/tpc.106.048173
Li B et al. Identification of a Stelar-Localized Transport Protein That Facilitates Root-to-Shoot Transfer of Chloride in Arabidopsis. Plant Physiol 170:1014-29 (2016) doi:10.1104/pp.15.01163
Nour-Eldin HH et al. NRT/PTR transporters are essential for translocation of glucosinolate defence compounds to seeds. Nature 488:531-4 (2012) doi:10.1038/nature11285
Fan SC et al. The Arabidopsis nitrate transporter NRT1.7, expressed in phloem, is responsible for source-to-sink remobilization of nitrate. Plant Cell 21:2750-61 (2009) doi:10.1105/tpc.109.067603
Grunewald S et al. The Tapetal Major Facilitator NPF2.8 Is Required for Accumulation of Flavonol Glycosides on the Pollen Surface in Arabidopsis thaliana. Plant Cell 32:1727-1748 (2020) doi:10.1105/tpc.19.00801
